Pathway figure: Foxa2 deletion leading to premature aging and age-onset obesity
Paper: Bile acid-induced inflammatory signaling in mice lacking Foxa2 in the liver leads to activation of mTOR and age-onset obesity. Irina Mikhailovna Bochkis, et al. Mol Metab. 2013 Nov;2(4):447-456. PMC3855091, F6
Candidate Homo sapiens genes, from OCR of the figure and alias matching: FOXA2, STAT5B, IRF3, MTOR, DDIT4, TRIB3, SESN3, TSC1

Caption: A model of Foxa2 deletion leading to premature aging and age-onset obesity. (A) Cis-regulatory modules regulated by Foxa2. Once Stat5b is activated, phosphorylated (P), and translocates to the nucleus, together with Foxa2 the factor turns on genes important in synthesis, transport, and detoxification of bile acids (left panel). A bile acid (BA) ligand bind to FXR, activating the nuclear receptor, and FXR in synergy with Foxa2 induces targets essential for xenobiotic detoxification (right panel). (B) Deletion of Foxa2 leads to a premature aging phenotype. Accumulation of bile acids in Foxa2 mutants leads to activation of inflammatory gene expression modulated by Nf-κb, which is hyperactivated in mouse models of premature aging. Hepatic gene expression in young Foxa2-deficient mice resembles that of older males due to reduced growth hormone levels and Stat5b signaling. Decreased expression of FXR-dependent detoxification genes leads to reduced stress resistance in a long-lived mouse model. These features of Foxa2 mutants lead to premature aging. (C) Deletion of Foxa2 in the liver leads to age-onset obesity. Young Foxa2 mutants accumulate bile acids that induce cytokine signaling and low-grade inflammation mediated by activated Irf3, Stat3, and NF-κB. In addition, Foxa2 co-regulates many genes with Stat5b, a hepatoprotective and anti-inflammatory factor. Together, activation of Stat3 and reduced Stat5b signaling lead to low-grade hepatic inflammation in young Foxa2 mutants. Foxa2 and its targets, two of which are direct, normally antagonize the mammalian target of rapamycin (mTOR) pathway. Reduced expression of repressors of mTOR and presence of inflammatory cytokines contribute to activation of mTOR in livers of older Foxa2-deficient mice. Increased mTOR activity and reduced Stat5b signaling lead to induction of Srebp1-c and de novo lipogenesis in the liver, resulting in age-onset obesity.
